# ABC transporter of the mitochondrion 3 (ATM3, UniProt Q9LVM1)

Organism: Arabidopsis thaliana

## Function
ABC transporter of the mitochondrion 3 (ATM3) exports cyclic pyranopterin monophosphate (cPMP) from the mitochondrial matrix into the cytosol as part of molybdenum cofactor biosynthesis.

## Transport
Cyclic pyranopterin monophosphate: Mitochondrial Matrix => Cytosol (Active); transporter in Mitochondrial Inner Membrane